PUMA mediates the combinational therapy of 5-FU and NVP-BEZ235 in colon cancer
PUMA mediates the combinational therapy of 5-FU and NVP-BEZ235 in colon cancer. Huanan Wang, et al. Oncotarget. 2015 Jun 10;6(16):14385-14398. PMC4546474, Figure 8

. Schematic representation of 5-FU and NVP-BEZ235 induced apoptotic pathway.
